RNF7 (ring finger protein 7)
Signalling relations curated in SPIKE. Organism: Homo sapiens.

- Interacts with: ASB6 (IP) [PMID 16325183]; KIR3DL1 (Y2H) [PMID 18624398]; CUL4A (IP) [PMID 16189514]; UBE2Q1 (Y2H) [PMID 19549727]; CUL2 (IP) [PMID 16189514]; ASB1 (IP) [PMID 16325183]; ITM2C (IP) [PMID 16189514]; UBE2D2 (Y2H) [PMID 19549727]; UBE2D1 (Y2H) [PMID 19549727]; GRB2 [PMID 17474147]; CASP7 (IP) [PMID 16189514]; ASB2 (IP) [PMID 16325183]; BRI3 (Y2H) [PMID 16189514]; CUL1 (IP) [PMID 16189514]; ASB12 (IP) [PMID 16325183]; ASB7 (IP) [PMID 16325183]; UBE2D4 (Y2H) [PMID 19549727]; RGL1 [PMID 10545207]; CSNK2B (IP) [PMID 16713569]